PLOD3 (procollagen-lysine, 2-oxoglutarate 5-dioxygenase 3)
Signalling relations curated in SPIKE. Organism: Homo sapiens.

Upstream: ATR regulates (effect not stated) PLOD3 by phosphorylation. QIN [Mu 2007, PMID 17478428]
Interacts with: TECPR1 (IP) [PMID 20562859]; DPPA2 (IP) [PMID 16189514]; RHOXF2 (Y2H) [PMID 16189514]; CCDC85B (Y2H) [PMID 16189514]; EHMT2 (IP) [PMID 16189514]